MNXR195695: phenylacrylic acid decarboxylase

Reaction: (E)-4-coumarate (MNXM1370019) + H(+) (MNXM1) = CO2 (MNXM13) + 4-vinylphenol (MNXM6890)
Mass and charge balanced.
Compounds:
- (E)-4-coumarate (MNXM1370019; chebi:12876), C9H7O3, charge -1, SMILES O=C([O-])/C=C/C1=CC=C(O)C=C1
- H(+) (MNXM1; mnx:PROTON), H, charge 1, SMILES [H+]
- CO2 (MNXM13; chebi:16526), CO2, charge 0, SMILES O=C=O
- 4-vinylphenol (MNXM6890; chebi:1883), C8H8O, charge 0, SMILES C=CC1=CC=C(O)C=C1
EC numbers: 4.1.1.-; 4.1.1.102 (phenacrylate decarboxylase)

The same reaction in each source database:
- KEGG R02952 (phenylacrylic acid decarboxylase): 4-Coumarate <=> 4-Hydroxystyrene + CO2
- MetaCyc RXN-802: 4-coumarate + H+ => 4-vinylphenol + CO2
- Rhea 33227: (E)-4-coumarate + H(+) = 4-vinylphenol + CO2
- ModelSEED rxn02118 (phenylacrylic acid decarboxylase; R02952): H+ + 4-Coumarate = CO2 + 4-Vinylphenol
